# VIPR1
Organism: Homo sapiens
Identifier: P32241
Protein name: Vasoactive intestinal polypeptide receptor 1

Regulation collected from pathway and interaction resources:
VIP (VIP peptides) activates VIPR1 [CellChatDB, CellPhoneDB, CellTalkDB, Fantom5, Guide2Pharma, HINT, HPMR, HPRD, KEGG, Ramilowski2015, Reactome, SIGNOR, STRING, Wang, connectomeDB2020, iTALK, scConnect; PMID 10655512, 11027527, 10570056, 10655511, 10801840, 11931347, 12488235, 15247290, 16930633, 8074647, 8390245, 8791009, 9152366, 9437714, 9454823, 9726637, 9928018, 36385145, 807467, 11897681]
ADCYAP1 (Pituitary adenylate cyclase-activating polypeptide) activates VIPR1 [CellPhoneDB, CellTalkDB, EMBRACE, Fantom5, Guide2Pharma, HINT, HPMR, HPRD, ICELLNET, Ramilowski2015, Reactome, SIGNOR, Wang, connectomeDB2020, iTALK, scConnect; PMID 11897681, 11931347, 12429744, 16930633, 8791009, 9928018, 12488235, 32807782, 36385145]
GNAS (Neuroendocrine secretory protein 55) acts on VIPR1 [CellTalkDB, Cellinker, EMBRACE, Fantom5, HINT, HPRD, Ramilowski2015, connectomeDB2020, iTALK; PMID 11812005, 32807782, 36385145]
GNAS (Protein ALEX) acts on VIPR1 [CellTalkDB, Cellinker, EMBRACE, Fantom5, HINT, HPRD, Ramilowski2015, connectomeDB2020, iTALK; PMID 11812005, 32807782, 36385145]
GNAS (Guanine nucleotide-binding protein G(s) subunit alpha isoforms short) acts on VIPR1 [CellTalkDB, Cellinker, EMBRACE, Fantom5, HINT, HPRD, Ramilowski2015, connectomeDB2020, iTALK; PMID 11812005, 32807782, 36385145]
GNAS (Guanine nucleotide-binding protein G(s) subunit alpha isoforms XLas) acts on VIPR1 [CellTalkDB, Cellinker, EMBRACE, Fantom5, HINT, HPRD, Ramilowski2015, connectomeDB2020, iTALK; PMID 11812005, 32807782, 36385145]
CALM1 (Calmodulin-1) acts on VIPR1 [CellTalkDB, Fantom5, HPRD, iTALK; PMID 32196115, 15670850]
GHRH (Somatoliberin) activates VIPR1 [CellChatDB, CellTalkDB, EMBRACE, Fantom5, Guide2Pharma, Ramilowski2015, Reactome, connectomeDB2020, iTALK, scConnect; PMID 8791009, 10655511]
ADM (Pro-adrenomedullin) acts on VIPR1 [CellTalkDB, Reactome; PMID 32196115]
ADM2 (Protein ADM2) acts on VIPR1 [CellTalkDB, Reactome; PMID 32196115]
AVP (Vasopressin-neurophysin 2-copeptin) acts on VIPR1 [CellTalkDB, Reactome; PMID 32196115]
CALCA (Calcitonin) acts on VIPR1 [CellTalkDB, Reactome; PMID 32196115]
CALCA (Calcitonin gene-related peptide 1) acts on VIPR1 [CellTalkDB, Reactome; PMID 32196115]
CALCB (Calcitonin gene-related peptide 2) acts on VIPR1 [CellTalkDB, Reactome; PMID 32196115]
CGA (Glycoprotein hormones alpha chain) acts on VIPR1 [CellTalkDB, Reactome; PMID 32196115]
CRH (Corticotropin-releasing hormone) acts on VIPR1 [CellTalkDB, Reactome; PMID 32196115]
FSHB (Follitropin subunit beta) acts on VIPR1 [CellTalkDB, Reactome; PMID 32196115]
GCG (Pro-glucagon) acts on VIPR1 [CellTalkDB, Reactome; PMID 32196115]
GIP (Gastric inhibitory polypeptide) acts on VIPR1 [CellTalkDB, Reactome; PMID 32196115]
IAPP (Islet amyloid polypeptide) acts on VIPR1 [CellTalkDB, Reactome; PMID 32196115]
INSL3 (Insulin-like 3) acts on VIPR1 [CellTalkDB, Reactome; PMID 32196115]
LHB (Lutropin subunit beta) acts on VIPR1 [CellTalkDB, Reactome; PMID 32196115]
NPS (Neuropeptide S) acts on VIPR1 [CellTalkDB, Reactome; PMID 32196115]
POMC (Pro-opiomelanocortin) acts on VIPR1 [CellTalkDB, Reactome; PMID 32196115]
PTH (Parathyroid hormone) acts on VIPR1 [CellTalkDB, Reactome; PMID 32196115]
PTH2 (Tuberoinfundibular peptide of 39 residues) acts on VIPR1 [CellTalkDB, Reactome; PMID 32196115]
PTHLH (Parathyroid hormone-related protein) acts on VIPR1 [CellTalkDB, Reactome; PMID 32196115]
PTMA (Prothymosin alpha) acts on VIPR1 [CellTalkDB, Cellinker, EMBRACE, Fantom5, HPRD, Ramilowski2015, connectomeDB2020, iTALK; PMID 8886855]
RLN2 (Prorelaxin H2) acts on VIPR1 [CellTalkDB, Reactome; PMID 32196115]
RLN3 (Relaxin-3) acts on VIPR1 [CellTalkDB, Reactome; PMID 32196115]
SCT (Secretin) acts on VIPR1 [CellPhoneDB, CellTalkDB, Fantom5, HPRD, Ramilowski2015, Reactome, connectomeDB2020, iTALK; PMID 12133828]
TSHB (Thyrotropin subunit beta) acts on VIPR1 [CellTalkDB, Reactome; PMID 32196115]
Signalling regulators without a cited paper, each inhibits VIPR1: NR3C1 [Wang]
FOXP3 (Forkhead box protein P3) regulates transcription of VIPR1 [HTRIdb; PMID 20554955]
IKZF1 (DNA-binding protein Ikaros) induces transcription of VIPR1 [ExTRI, NTNU.Curated; PMID 11812772]

Intercellular roles and location: adhesion, cell adhesion, cell surface, extracellular, plasma membrane, plasma membrane transmembrane, receptor, transmembrane